# oxytetracycline,NADPH:oxygen oxidoreductase (11a-hydroxylating)
KEGG reaction R11525

## Equation
Oxytetracycline + NADPH + H+ + Oxygen <=> 11a-Hydroxyoxytetracycline + NADP+ + H2O

## Compounds
H2O (C00001, H2O)
NADPH (C00005, C21H30N7O17P3)
NADP+ (C00006, C21H29N7O17P3)
Oxygen (C00007, O2)
H+ (C00080, H)
Oxytetracycline (C06624, C22H24N2O9)
11a-Hydroxyoxytetracycline (C21438, C22H24N2O10)

## Substrate-product pairs
Oxytetracycline / 11a-Hydroxyoxytetracycline (RC03438)

## Pathways
Tetracycline biosynthesis (map00253)

## Enzymes
tetracycline 11a-monooxygenase (EC 1.14.13.231)

## Orthologs
tetracycline 11a-monooxygenase, tetracycline resistance protein (tetX, K18221)
